Heteronium bromide (USAN/INN)
KEGG drug D04434

Properties:
  Formula: C18H22NO3S. Br
  Exact mass: 411.0504
  Mol weight: 412.34

Efficacy:
  Anti-ulcerative, Muscarinic acetylcholine receptor antagonist

Pathways of the targets:
  Neuroactive ligand-receptor interaction (hsa04080)

Cross-references:
  CAS: 7247-57-6
  PubChem: 47206304
  ChEMBL: CHEMBL2106335
  LigandBox: D04434
